benzylsuccinate fumarate-lyase
KEGG reaction R05598

## Equation
Toluene + Fumarate <=> Benzylsuccinate

## Compounds
  Fumarate (C00122, C4H4O4)
  Toluene (C01455, C7H8)
  Benzylsuccinate (C09816, C11H12O4)

## Substrate-product pairs
  Fumarate / Benzylsuccinate (RC01433)
  Toluene / Benzylsuccinate (RC01434)

## Pathways
  Toluene degradation (map00623)
  Metabolic pathways (map01100)
  Microbial metabolism in diverse environments (map01120)
  Degradation of aromatic compounds (map01220)

## Modules
  Toluene degradation, anaerobic, toluene => benzoyl-CoA (M00418)

## Enzymes
  benzylsuccinate synthase (EC 4.1.99.11)

## Orthologs
  benzylsuccinate synthase alpha subunit (bssA, K07540)

## Comment
  BssA,BssB,BssC

## Cross-references
  RHEA: 10419
